DTTP biosynthesis in Francisella tularensis subsp. tularensis (strain SCHU S4 / Schu 4)

Class: Pyrimidine metabolism

Member: Thymidylate synthase, gene thyA (FTT_1229), UniProt Q5NFK5, EC 2.1.1.45
  dUMP + (6R)-5,10-methylene-5,6,7,8-tetrahydrofolate = 7,8-dihydrofolate + dTMP [RHEA:12104]
  Location: Cytoplasm
  Function: Catalyzes the reductive methylation of 2'-deoxyuridine-5'-monophosphate (dUMP) to 2'-deoxythymidine-5'-monophosphate (dTMP) while utilizing 5,10-methylenetetrahydrofolate (mTHF) as the methyl donor and reductant in the reaction, yielding dihydrofolate (DHF) as a by-product. This enzymatic reaction provides an intracellular de novo source of dTMP, an essential precursor for DNA biosynthesis.
  Evidence for the pathway: by sequence model
